MNXR201733: reaction in the MetaNetX namespace

Reaction: estrone 3-sulfate [side 1] + a dicarboxylate [side 2] = estrone 3-sulfate [side 2] + a dicarboxylate [side 1]
Mass and charge balanced. Transport between compartments.
Compounds:
- estrone 3-sulfate (MNXM727399; chebi:60050), C18H21O5S, charge -1, SMILES C[C@]12CC[C@@H]3C4=C(C=C(OS(=O)(=O)[O-])C=C4)CC[C@H]3[C@@H]1CCC2=O
- a dicarboxylate (MNXM735802; chebi:28965), C2O4*, charge -2, SMILES O=C([O-])[*]C(=O)[O-]

The same reaction in each source database:
- Rhea 72447: estrone 3-sulfate(out) + a dicarboxylate(in) = estrone 3-sulfate(in) + a dicarboxylate(out)
